One subsystem of Recon3D flux-consistent model, a genome-scale metabolic model of Homo sapiens, version 3.01: 12 reactions and 11 genes.

- H2O + Pa6 -> L-Fucose + De-Fuc Form Of Pa6 in the extracellular space. Alpha-Fucosidase, Extracellular (EC 3.2.1.51), encoded by FUCA2.
- H2O + Pa6 -> L-Fucose + De-Fuc Form Of Pa6 in the lysosome. Alpha-Fucosidase, Lysosomal (EC 3.2.1.51), encoded by FUCA1.
- H2O + De-Fuc Form Of Pa6 -> Protein Asparagine + De-Fuc Form Of Pa6 (Wo Peptide Linkage) in the lysosome. Glycosylasparaginase, Lysosomal (EC 3.5.1.26), encoded by AGA.
- H2O + De-Fuc Form Of Pa6 (Wo Peptide Linkage) -> N-Acetyl-D-Glucosamine + De-Fuc, Reducing GlcNac Removed Form Of Pa6 (w/o Peptide Linkage) in the lysosome. Endo-Beta-N-Acetylglucosaminidase, Lysosomal (EC 3.2.1.96), no gene assigned.
- 2 H2O + De-Fuc, Reducing GlcNac Removed Form Of Pa6 (w/o Peptide Linkage) -> 2 N-Acetylneuraminate + De-Fuc, Reducing GlcNac Removed, De-Sia Form Of Pa6 (W/O Peptide Linkage) in the lysosome. Sialidase, Lysosomal (EC 3.2.1.18), encoded by CTSA and GLB1 and GALNS and NEU1. PMID 11550799, 1755850, 1794986, 1953646, 2111707, 3143362, 39554, 7213753, 7575473, 8985184, 9020182, 9054950.
- 2 H2O + De-Fuc, Reducing GlcNac Removed, De-Sia Form Of Pa6 (W/O Peptide Linkage) -> De-Fuc, Reducing GlcNac Removed, De-Sia, De-Gal Form Of Pa6 (W/O Peptide Linkage) + 2 D-Galactose in the lysosome. Beta-Galactosidase, Lysosomal (EC 3.2.1.23), encoded by (CTSA and GLB1 and GALNS and NEU1) or (CTSA and GLB1). PMID 11550799, 1755850, 1794986, 1953646, 2111707, 3143362, 39554, 7213753, 7575473, 8985184, 9020182, 9054950.
- 2 H2O + De-Fuc, Reducing GlcNac Removed, De-Sia, De-Gal Form Of Pa6 (W/O Peptide Linkage) -> (Alpha-D-Mannosyl)2-Beta-D-Mannosyl-N-Acetylglucosamine + 2 N-Acetyl-D-Glucosamine in the lysosome. Beta-N-Acetylhexosaminidase, Lysosomal (EC 3.2.1.52), encoded by HEXA or HEXB or (HEXA and HEXB). PMID 10336991, 11707436, 12706724.
- 2 H2O + (Alpha-D-Mannosyl)2-Beta-D-Mannosyl-N-Acetylglucosamine -> 2 D-Mannose + Beta-1,4-Mannose-N-Acetylglucosamine in the lysosome. Alpha-Mannosidase, Lysosomal (EC 3.2.1.24), encoded by MAN2B1. PMID 8910458.
- H2O + Beta-1,4-Mannose-N-Acetylglucosamine -> D-Mannose + N-Acetyl-D-Glucosamine in the lysosome. Beta-Mannosidase, Lysosomal (EC 3.2.1.25), encoded by MANBA. PMID 9384606.
- H2O + N-Acetyl-Beta-D-Glucosaminyl-1,2-Alpha-D-Mannosyl-1,3-(N-Acetyl-Beta-D-Glucosaminyl-1,2-Alpha-D-Mannosyl-1,6)-(N-Acetyl-Beta-D-Glucosaminyl-1,4)-Beta-D-Mannosyl-1,4-N-Acetyl-Beta-D-Glucosaminyl-R -> Protein Asparagine + N2M2Nmasn (W/O Peptide Linkage) in the lysosome. Glycosylasparaginase, Lysosomal (EC 3.5.1.26), encoded by AGA.
- H2O + N2M2Nmasn (W/O Peptide Linkage) -> N-Acetyl-D-Glucosamine + Reducing GlcNac Removed Form Of N2M2Nmasn (W/O Peptide) in the lysosome. Endo-Beta-N-Acetylglucosaminidase, Lysosomal (EC 3.2.1.96), no gene assigned.
- 3 H2O + Reducing GlcNac Removed Form Of N2M2Nmasn (W/O Peptide) -> (Alpha-D-Mannosyl)2-Beta-D-Mannosyl-N-Acetylglucosamine + 3 N-Acetyl-D-Glucosamine in the lysosome. Beta-N-Acetylhexosaminidase, Lysosomal (EC 3.2.1.52), encoded by HEXA or HEXB or (HEXA and HEXB). PMID 10336991, 11707436, 12706724.

Genes: MAN2B1, HEXA, HEXB, MANBA, FUCA2, FUCA1, CTSA, GLB1, GALNS, NEU1, AGA

Subsystem: N-glycan degradation